Caption: Diagram of metabolic pathway interaction network. Involvement of metabolic pathways with differential metabolites in clusters I–III. The pathway analysis was performed with Kyoto Encyclopedia of Genes and Genomes (KEGG) database (http://www.kegg.jp/kegg) and the picture was generated by Cytoscape. The bigger node represents more pathways connection. Red nodes represent clusters I to III, green nodes represent pclusters I to II, and yellow nodes represent clusters II to III
Paper: Applying GC-MS based serum metabolomic profiling to characterize two traditional Chinese medicine subtypes of diabetic foot gangrene. Jiawei Feng, et al. Front Mol Biosci. 2024;11(NA). PMC11079259, F5
Pathway figure: Diagram of metabolic pathway interaction network
